A lipid-related gene of Rattus norvegicus (LIPID MAPS Proteome Database).

EC Number: 3.2.1.23
Summary: mutation of the human homolog causes GM1 gangliosidosis and Morquio B disease [RGD, Feb 2006]
Catalytic Activity: Hydrolysis of terminal non-reducing beta-D- galactose residues in beta-D-galactosides
Similarity: Belongs to the glycosyl hydrolase 35 family
KEGG pathways: Galactose metabolism; Glycosaminoglycan degradation; Glycosphingolipid biosynthesis - ganglio series; Keratan sulfate degradation; Lysosome; Metabolic pathways; Other glycan degradation; Sphingolipid metabolism
Reactome pathways: Asparagine N-linked glycosylation; Biosynthesis of the N-glycan precursor (dolichol lipid-linked oligosaccharide, LLO) and transfer to a nascent protein; Disease; Glycogen storage diseases; Glycosaminoglycan metabolism; Glycosphingolipid metabolism; HS-GAG degradation; Heparan sulfate/heparin (HS-GAG) metabolism; Keratan sulfate degradation; Keratan sulfate/keratin metabolism; MPS I - Hurler syndrome; MPS II - Hunter syndrome; MPS IIIA - Sanfilippo syndrome A; MPS IIIB - Sanfilippo syndrome B; MPS IIIC - Sanfilippo syndrome C; MPS IIID - Sanfilippo syndrome D; MPS IV - Morquio syndrome A; MPS IV - Morquio syndrome B; MPS IX - Natowicz syndrome; MPS VI - Maroteaux-Lamy syndrome; MPS VII - Sly syndrome; Metabolism; Metabolism of carbohydrates; Metabolism of lipids and lipoproteins; Metabolism of proteins; Mucopolysaccharidoses; Myoclonic epilepsy of Lafora; Post-translational protein modification; Sialic acid metabolism; Sphingolipid metabolism; Synthesis of substrates in N-glycan biosythesis
GO function: beta-galactosidase activity (IDA); galactoside binding (IDA)
GO process: galactose catabolic process (IDA)
GO component: Golgi apparatus (IEA); extracellular vesicular exosome (IEA); lysosome (IDA)
Domains: Beta-galactosidase 1-like; Galactose-binding domain-like; Glycoside hydrolase superfamily; Glycoside hydrolase, catalytic domain; Glycoside hydrolase, family 35; Glycoside hydrolase, family 35, conserved site

The entry described above is Glb1, galactosidase, beta 1 (Rattus norvegicus).